CMTM6 and CMTM7: New leads for PD‐L1 regulation in breast cancer cells undergoing EMT
CMTM6 and CMTM7: New leads for PD‐L1 regulation in breast cancer cells undergoing EMT. Malina Xiao, et al. J Cell Biochem. 2022 Jun;123(6):1025-1031. PMC9325512, F1

Major EMT‐dependent mechanisms involved in the regulation of immune checkpoints and tumor immune escape. (A) Driving EMT by hypoxia in tumor cells upregulates the expression of CCL20 and Such upregulation increases IDO in macrophages. IDO induces a metabolic switch in macrophages and increases Foxp3+ Treg cells. (B) In mesenchymal breast cancer cells, ZEB‐1 strongly induces PD‐L1 expression. (C) The EMT‐TFs SNAI1 and ZEB1 upregulate CD47 by direct binding of these EMT‐TFs to the E‐boxes in the human CD47 promoter. (D) Driving EMT by TGF‐β decreases the level of DNA‐methyltransferase 1 (DNMT1), resulting in PD‐L1 promoter demethylation. Driving EMT by TNF‐α induces NF‐κB pathway and promotes the expression of demethylated PD‐L1 promoter. EMT, epithelial‐to‐mesenchymal transition; IDO, indoleamine 2, 3‐dioxygenase; TF, transcription factor.

Automatic matches of the figure's words to Homo sapiens gene names (unchecked): CCL20, SNAI1, ZEB1, CD47, DNMT1
